Caption: Binding of growth factors (GF) such as FGF2 at RTKs activates ERK-dependent signaling cascades (green arrows), resulting in processes that tend to increase neurogenesis and produce antidepressant-like behaviors. However, this process also results in elevated SPRY2 transcription and activation (phosphorylation), which tends to inhibit these processes. Electroconvulsive seizure (ECS) activates GFs and inhibits SPRY2, both of which promote neurogenesis and antidepressant-like behaviors.
Paper: Sprouty2 in the Dorsal Hippocampus Regulates Neurogenesis and Stress Responsiveness in Rats. Antonia L. Dow, et al. PLoS One. 2015;10(3):e0120693. PMC4378921, F7
Pathway figure: Sprouty2 in the Dorsal Hippocampus Regulates Neurogenesis and Stress Responsiveness in Rats
